Type: protein
Organism: Homo sapiens

Curated causal relations that act on it:
CAMK2A (Calcium/calmodulin-dependent protein kinase type II subunit alpha) down-regulates the activity of [this protein] by phosphorylation.
  Evidence (PMID 27477489; Homo sapiens, neuron): CaMKII-mediated displacement of AIDA-1 out of the postsynaptic density core. The present study indicates that CaMKII activation is necessary for the NMDA-induced movement of AIDA-1 out of the PSD core.

Regulated entity: ANKS1B
Identifier: Q7Z6G8
Protein name: Ankyrin repeat and sterile alpha motif domain-containing protein 1B